Pathway: peptidyl-diphthamide biosynthesis
Organism: Methanosphaerula palustris (strain ATCC BAA-1556 / DSM 19958 / E1-9c)

Class: Protein modification

Member: Diphthine synthase, gene dphB (Mpal_0116), UniProt B8GIF8, EC 2.1.1.98
  2-[(3S)-amino-3-carboxypropyl]-L-histidyl-[translation elongation factor 2] + 3 S-adenosyl-L-methionine = diphthine-[translation elongation factor 2] + 3 S-adenosyl-L-homocysteine + 3 H(+) [RHEA:36415]
  Function: S-adenosyl-L-methionine-dependent methyltransferase that catalyzes the trimethylation of the amino group of the modified target histidine residue in translation elongation factor 2 (EF-2), to form an intermediate called diphthine. The three successive methylation reactions represent the second step of diphthamide biosynthesis.
  Evidence for the pathway: by sequence model
